One subsystem of iEC55989_1330, a genome-scale metabolic model of Escherichia coli 55989: 9 reactions and 10 genes.

- Glycolaldehyde + H2O + NAD+ -> Glycolate + 2 H+ + NADH in the cytosol. Glycolaldehyde dehydrogenase (EC 1.2.1.21), encoded by aldA [EC55989_1546]. Rhea 20004, 20002; KEGG R01333; MetaNetX MNXR100060.
- 10-Formyltetrahydrofolate + H2O -> Formate + H+ + 5,6,7,8-Tetrahydrofolate in the cytosol. Formyltetrahydrofolate deformylase (EC 3.5.1.10), encoded by purU [EC55989_1327]. Rhea 19833, 19835; KEGG R00944; MetaNetX MNXR99669.
- ATP + Formate + 5,6,7,8-Tetrahydrofolate -> 10-Formyltetrahydrofolate + ADP + Phosphate in the cytosol. Formate-tetrahydrofolate ligase (EC 6.3.4.3), no gene assigned. Rhea 20221, 20223; KEGG R00943; MetaNetX MNXR99672.
- H2O + 5,10-Methenyltetrahydrofolate <-> 10-Formyltetrahydrofolate + H+ in the cytosol. Methenyltetrahydrofolate cyclohydrolase (EC 3.5.4.9, 1.5.1.15), encoded by folD [EC55989_0543]. Rhea 23701, 23700; KEGG R01655; MetaNetX MNXR101748.
- Glycine + NAD+ + 5,6,7,8-Tetrahydrofolate -> CO2 + 5,10-Methylenetetrahydrofolate + NADH + Ammonium in the cytosol. Glycine Cleavage System (EC 1.4.4.2, 1.8.1.4, 2.1.2.10), encoded by gcvH [EC55989_3191] and gcvP [EC55989_3190] and gcvT [EC55989_3192] and lpd [EC55989_0109]. Rhea 27760, 27759; KEGG R01221; MetaNetX MNXR100330.
- 5,10-Methylenetetrahydrofolate + NADP+ <-> 5,10-Methenyltetrahydrofolate + NADPH in the cytosol. Methylenetetrahydrofolate dehydrogenase (NADP) (EC 1.5.1.5), encoded by folD [EC55989_0543]. Rhea 22814, 22813; KEGG R01220; MetaNetX MNXR101749.
- H2O + 5,10-Methenyltetrahydrofolate -> 5-Formyltetrahydrofolate + H+ in the cytosol. Tetrahydrofolate aminomethyltransferase (EC 2.1.2.10), encoded by glyA [EC55989_2837]. Rhea 34770, 34769; KEGG R02300; MetaNetX MNXR99614.
- 5-Formyltetrahydrofolate + H+ -> H2O + 5,10-Methenyltetrahydrofolate in the cytosol. Aminomethyltransferase (EC 2.1.2.10), encoded by ygfA [EC55989_3199]. Rhea 34770, 34769; KEGG R02300; MetaNetX MNXR99614.
- 2 H+ + 5,10-Methylenetetrahydrofolate + NADH -> 5-Methyltetrahydrofolate + NAD+ in the cytosol. 5,10-methylenetetrahydrofolate reductase (NADH) (EC 1.5.1.20), encoded by metF [EC55989_4424]. Rhea 19822, 19823; KEGG R07168; MetaNetX MNXR101751.

Genes: purU, ygfA, aldA, gcvH, gcvP, gcvT, lpd, folD, metF, glyA

Subsystem: Folate Metabolism